Curated chemical-gene interactions, Comparative Toxicogenomics Database
Organism: Caenorhabditis elegans

Interactions in context:
- SSU-1 protein results in increased sulfation of the compound (PMID 16567400)

Compound: 4-nitrophenol (MeSH C024836)
